CETN3: innate immunity interactions
Curated in InnateDB. Organism: Homo sapiens.

- IKBKG interacts with CETN3 (physical association). protein array, PMID 20098747